Category: m16 metallopeptidase
Organism: Homo sapiens
Source: OmniPath, functional category of intercellular communication
Parent category: secreted peptidase

Members (1):
IDE